hsa-miR-377-3p
Organism: Homo sapiens
Identifier: MIMAT0000730

Regulation collected from pathway and interaction resources:
HNF4A (Hepatocyte nuclear factor 4-alpha) induces transcription of hsa-miR-377-3p [TransmiR; PMID 23775631]